Pathway figure: Pathway Annotation and Summary Hit Table
Paper: NemaPath: online exploration of KEGG-based metabolic pathways for nematodes. Todd Wylie, et al. BMC Genomics. 2008;9:525-525. PMC2588608, Figure 2
Candidate Homo sapiens genes, from OCR of the figure and alias matching: ACAN, HP, DDT

Caption: Pathway Annotation and Summary Hit Table. The NemaPath pathway viewer showing all of the associated EC id nodes at a specified E-value threshold of 1 × 10-5 or better in the Tyrosine Metabolism pathway for the nematode species Ascaris suum. A node with an EC number of 1.14.13.- has been moused-over to reveal a summary hit table for the node, supplying links to more detailed information on the corresponding A. suum sequences.
